DOHH: pathway-derived functional interactions
Reactome functional interaction network. Organism: Homo sapiens.

DOHH acts on [catalysis] EIF5A, EIF5A2.